sulfate activation for sulfonation

Organism: Arabidopsis thaliana
Source: AraCyc 15.0

Identifier: PWY-5340
Synonyms: sulfation pathway
Pathway class: Activation; Sulfur Compound Metabolism
Linked pathways: sulfate -> sulfite oxidation IV; adenosine 5'-phosphosulfate -> sulfate reduction II (assimilatory); 3'-phosphoadenylyl-sulfate -> glucosinolate biosynthesis from homomethionine -> glucosinolate biosynthesis from phenylalanine -> glucosinolate biosynthesis from tryptophan
Evidence: experimental

Summary:
General Background

The sulfonation of biological compounds (sulfoconjugation) is a fundamental metabolic process, in which a sulfate group is added to an oxygen moiety to form a sulfate ester bond. The sulfonation of biomolecules occurs widely and results in a dramatic change in the physicochemical property of the sulfonated compounds. Sulfonated macromolecules such as a glycosaminoglycan, heparin or a glucosinolate are involved in many important processes, such as cell adhesion, hemostasis, the viscoelastic properties of connective tissue, and plant defense mechanisms.

About This Pathway

In the course of sulfonation, inorganic sulfate must be activated prior to being transferred to an acceptor molecule [PMID 13851709]. In many organisms, including plants and mammals, 3'-phosphoadenylyl-sulfate (PAPS) is used as the universal sulfonate donor for all sulfotransferase reactions [PMID 13575436, 6107250]. It should be mentioned that in plants most of the APS is used for biosynthesis of L-cysteine and L-methionine via the further reduction of APS to sulfide (see sulfate reduction II (assimilatory)). In mammals, however, all of the APS is converted to PAPS and used for sulfonation.

For an extensive list of sulfonation reactions using 3'-phosphoadenylyl-sulfate, please look at that compound's page.

Reaction steps:
1. H+ + sulfate + ATP => adenosine 5'-phosphosulfate + diphosphate (EC 2.7.7.4; SULFATE-ADENYLYLTRANS-RXN)
   enzyme: sulfate adenylyltransferase, encoded by APS1 (AT3G22890.1); evidence: experimental, PMID 8058839
   enzyme: sulfate adenylyltransferase, encoded by AT4G14680.2; evidence: computational
   enzyme: sulfate adenylyltransferase, encoded by APS2 (AT1G19920.1); evidence: experimental, PMID 8647819
   enzyme: ATP sulfurylase, encoded by APS4 (AT5G43780.1); located in chloroplast; evidence: experimental, PMID 10806350
   enzyme: ATP sulfurylase, encoded by APS3 (AT4G14680.1); located in chloroplast; evidence: experimental, PMID 7487067
2. adenosine 5'-phosphosulfate + ATP => H+ + 3'-phosphoadenylyl-sulfate + ADP (EC 2.7.1.25; ADENYLYLSULFKIN-RXN)
   enzyme: adenylyl-sulfate kinase, encoded by AT3G03900.1, AT5G67520.1; evidence: computational
   enzyme: APS kinase, encoded by AT2G14750.1; activated by a thioredoxin; inhibited by ATP (uncompetitive); Km adenosine 5'-phosphosulfate 0.14 µM, ATP 147 µM; evidence: experimental, PMID 11488606
   enzyme: APS kinase, encoded by AT4G39940.1; evidence: experimental, PMID 11488606

Genes (8): APS1, APS3, APS2, APS4, APK3, APK, AKN2, APK4
